Epha7
Organism: Rattus norvegicus
Protein name: Ephrin type-A receptor 7

Ligands in cell-cell communication lists:
- Efna1 (Ephrin-A1): listed by ConnectomeDB2025; inferred from the human pair; PMID 22568954
- Efna2: listed by ConnectomeDB2025; PMID 10366629, 22568954
- Efna3: listed by ConnectomeDB2025; PMID 10366629, 22568954
- Efna4: listed by ConnectomeDB2025; inferred from the human pair; PMID 22568954, 8755474
- Efna5 (Ephrin-A5): listed by ConnectomeDB2025; PMID 10366629, 22568954